FDXR (ferredoxin reductase)
Signalling relations curated in SPIKE. Organism: Homo sapiens.

- Upstream: TP53 activates (+) FDXR by transcription regulation [Liu 2002, PMID 12370809]